Caption: Modelling of the ‘gut–bone marrow axis’ tele-training immune pathway
Paper: Memory in Misfire: The Gut Microbiome-Trained Immunity Circuit in Inflammatory Bowel Diseases. Binbin Yang, et al. Int J Mol Sci. 2025 Oct;26(19). PMC12524489, F3
Pathway figure: Memory in Misfire: The Gut Microbiome-Trained Immunity Circuit in Inflammatory Bowel Diseases
